DBI, diazepam binding inhibitor (GABA receptor modulator, acyl-CoA binding protein) (Macaca mulatta)
============================================================

Lipid-related gene in the LIPID MAPS Proteome Database (LMP013995). Gene ID 706367.

Map Location: chromosome:10